EC 4.1.1.44: 4-carboxymuconolactone decarboxylase (BRENDA)
Reaction: (R)-2-carboxy-2,5-dihydro-5-oxofuran-2-acetate = 4,5-dihydro-5-oxofuran-2-acetate + CO2
Class: Lyases > Carbon-carbon lyases > Carboxy-lyases
Synonyms: 3-oxoadipate enol-lactone hydrolase/4-carboxymuconolactone decarboxylase, CMD, gamma-carboxymuconolactone decarboxylase, gamma-CMD, PcaC, PcaL
BRENDA pathways: 4-hydroxymandelate degradation; aerobic toluene degradation
KEGG pathways: Benzoate degradation; Microbial metabolism in diverse environments
MetaCyc pathways: protocatechuate degradation II (ortho-cleavage pathway)

Protein in Pseudomonas putida: studied in [Ornston 1970, Chari 1987, Yeh 1981, Yeh 1980, Parke 1973]
Natural substrates and products in Pseudomonas putida: 4-carboxymuconolactone -> ? (inducible enzyme) [Yeh 1980]; 4-carboxymuconolactone -> ? (enzyme of the beta-ketoadipate pathway) [Parke 1973]
Substrates and products in Pseudomonas putida: 4-carboxymuconolactone -> 5-oxo-4,5-dihydrofuran-2-acetate + CO2 (product: beta-ketoadipate enol-lactone) [Ornston 1970]; 4-carboxymuconolactone -> 5-oxo-4,5-dihydrofuran-2-acetate + CO2 ((4R,5R)-5-[2H]-4-carboxymuconolactone; product: (2R,5R)-2,5-di[2H]enol-lactone) [Chari 1987]; 4-carboxymuconolactone -> 5-oxo-4,5-dihydrofuran-2-acetate + CO2 [Yeh 1981, Yeh 1980, Parke 1973]
KM in Pseudomonas putida: 0.82 mM for 4-carboxymuconolactone [Ornston 1970]
Subunits in Pseudomonas putida: hexamer (6 * 13300) [Yeh 1980]
Molecular weight in Pseudomonas putida: 93000 Da [Ornston 1970]; 85500 Da (gel filtration) [Yeh 1981]; homologies in the NH2-terminal amino acid sequences of gamma-carboxymuconolactone decarboxylases and muconolactone isomerases, ec 5.3.3.4 [Yeh 1980]; 13300 Da (6 * 13300) [Yeh 1980]
pH optimum in Pseudomonas putida: 6.5-8 [Ornston 1970]
Cloning in Pseudomonas putida: expression in Escherichia coli [Chari 1987]

Protein in Acinetobacter calcoaceticus: studied in [Chari 1987, Doten 1987, Yeh 1981, Yeh 1980]
Reaction and mechanism in Acinetobacter calcoaceticus: (R)-2-carboxy-2,5-dihydro-5-oxofuran-2-acetate = 4,5-dihydro-5-oxofuran-2-acetate + CO2 (syn-reaction) [Chari 1987]
Natural substrates and products in Acinetobacter calcoaceticus: 4-carboxymuconolactone -> ? (enzyme of the beta-ketoadipate pathway) [Doten 1987]; 4-carboxymuconolactone -> ? (inducible enzyme) [Yeh 1980]
Substrates and products in Acinetobacter calcoaceticus: 4-carboxymuconolactone -> 5-oxo-4,5-dihydrofuran-2-acetate + CO2 [Chari 1987, Doten 1987, Yeh 1981, Yeh 1980]
Subunits in Acinetobacter calcoaceticus: hexamer (6 * 13300) [Yeh 1980]
Molecular weight in Acinetobacter calcoaceticus: 85500 Da (gel filtration) [Yeh 1981]; homologies in the NH2-terminal amino acid sequences of gamma-carboxymuconolactone decarboxylases and muconolactone isomerases, ec 5.3.3.4 [Yeh 1980]; 13300 Da (6 * 13300) [Yeh 1980]

Protein in Saccharolobus solfataricus: studied in [Lee 2009]
Natural substrates and products in Saccharolobus solfataricus: 4-carboxymuconolactone -> beta-oxoadipate enol-lactone + ? [Lee 2009]
Molecular weight in Saccharolobus solfataricus: 15950 Da (caculated value) [Lee 2009]
Crystal structure in Saccharolobus solfataricus: hanging-drop vapour-diffusion method, 22%(w/v) polyethylene glycol 3350, 0.2 M sodium chloride, 0.1 M Na HEPES pH 7.0 and 10%(v/v) glycerol, the crystal belongs to space group P43212, with unit-cell parameters a = b = 66.66, c = 184.82 A, resolution 2.40 A, the Matthews coefficient and solvent content are estimated to be 2.14 A3/Da and 42.6%, respectively, assuming that the asymmetric unit contains three recombinant protein molecules [Lee 2009]
Cloning in Saccharolobus solfataricus: overexpression in Escherichia coli strain Rosetta 2 (DE3) [Lee 2009]
Purification in Saccharolobus solfataricus: centrifugal ultrafiltration, gel filtration [Lee 2009]
Names used in Saccharolobus solfataricus: gamma-carboxymuconolactone decarboxylase [Lee 2009]; gamma-CMD [Lee 2009]

Protein in Trichomonas vaginalis: TVAG_256720 (A2FEX8) [Cheng 2017]
Function in Trichomonas vaginalis: physiological function (CMD1 accumulated upon treatment with the G2/M inhibitor nocodazole. CMD1 is expressed and transported to/from the basal body during cytokinesis, suggesting a role in cell division) [Cheng 2017]
Expression in Trichomonas vaginalis: down-regulated (presence of iron negatively regulates the expression of CMD1) [Cheng 2017]; expression is not induced by protocatechuate or benzoate [Cheng 2017]
Localisation in Trichomonas vaginalis: cytoskeleton (spatially associated with the basal body, a part of the cytoskeletal organizing center) [Cheng 2017]
Subunits in Trichomonas vaginalis: x * 26000, SDS-PAGE [Cheng 2017]
Names used in Trichomonas vaginalis: CMD1 [Cheng 2017]; TVAG_256720 [Cheng 2017]

Protein in Roseovarius nubinhibens ISM: ISM_10950 (Q6SJC5) [Buchan 2004]
Natural substrates and products in Roseovarius nubinhibens ISM: 4-carboxymuconolactone -> 5-oxo-4,5-dihydrofuran 2-acetate + CO2 [Buchan 2004]
pH optimum in Roseovarius nubinhibens ISM: 7.5 (assay at) [Buchan 2004]
Cloning in Roseovarius nubinhibens ISM: expressed in Escherichia coli [Buchan 2004]
Names used in Roseovarius nubinhibens ISM: gamma-carboxymuconolactone decarboxylase [Buchan 2004]; PcaC [Buchan 2004]

Protein in Sulfitobacter pontiacus: studied in [Buchan 2004]
Natural substrates and products in Sulfitobacter pontiacus: 4-carboxymuconolactone -> 5-oxo-4,5-dihydrofuran 2-acetate + CO2 [Buchan 2004]
pH optimum in Sulfitobacter pontiacus: 7.5 (assay at) [Buchan 2004]
Cloning in Sulfitobacter pontiacus: expressed in Escherichia coli [Buchan 2004]
Names used in Sulfitobacter pontiacus: gamma-carboxymuconolactone decarboxylase [Buchan 2004]; PcaC [Buchan 2004]

Protein in Rhodococcus jostii: Q0SH24 (bifunctional 3-oxoadipate enol-lactone hydrolase/4-carboxymuconolactone decarboxylase, EC 3.1.1.24 and EC 4.1.1.44, respectively) [Yamanashi 2015]
Substrates and products in Rhodococcus jostii: 4-carboxymuconolactone -> beta-oxoadipate enol-lactone + CO2 [Yamanashi 2015]; enzyme additionally catalyzes the conversion of product beta-oxoadipate enol-lactone to beta-oxoadipate, reaction of EC 3.1.1.24 [Yamanashi 2015]
Cloning in Rhodococcus jostii: expression in Escherichia coli [Yamanashi 2015]
Names used in Rhodococcus jostii: 3-oxoadipate enol-lactone hydrolase/4-carboxymuconolactone decarboxylase (EC 3.1.1.24 and EC 4.1.1.44, respectively) [Yamanashi 2015]; PcaL [Yamanashi 2015]

Protein in Rhodococcus sp.: studied in [Hara 2007]
Substrates and products in Rhodococcus sp.: gamma-carboxymuconolactone -> beta-ketoadipate enol-lactone + ? [Hara 2007]
Names used in Rhodococcus sp.: 3-oxoadipate enol-lactone hydrolase/4-carboxymuconolactone decarboxylase (bifunctional enzyme) [Hara 2007]; PcaL [Hara 2007]

Protein in Ruegeria pomeroyi: pcaC (Q6SJB9) [Buchan 2004]
Natural substrates and products in Ruegeria pomeroyi: 4-carboxymuconolactone -> 5-oxo-4,5-dihydrofuran 2-acetate + CO2 [Buchan 2004]
Names used in Ruegeria pomeroyi: gamma-carboxymuconolactone decarboxylase [Buchan 2004]; PcaC [Buchan 2004]

Protein in Sagittula stellata E-37: pcaC (Q9L5B1) [Buchan 2004]
Natural substrates and products in Sagittula stellata E-37: 4-carboxymuconolactone -> 5-oxo-4,5-dihydrofuran 2-acetate + CO2 [Buchan 2004]
Names used in Sagittula stellata E-37: gamma-carboxymuconolactone decarboxylase [Buchan 2004]; PcaC [Buchan 2004]

Protein in Sulfitobacter sp.: Q6SJA7 (and strains Y3F, Y4I) [Buchan 2004]
Natural substrates and products in Sulfitobacter sp.: 4-carboxymuconolactone -> 5-oxo-4,5-dihydrofuran 2-acetate + CO2 [Buchan 2004]
Names used in Sulfitobacter sp.: gamma-carboxymuconolactone decarboxylase [Buchan 2004]; PcaC [Buchan 2004]

Protein in Agrobacterium rhizogenes / Agrobacterium tumefaciens / Rhizobium leguminosarum / Sinorhizobium fredii / Sinorhizobium meliloti: studied in [Parke 1986]
Natural substrates and products in Agrobacterium rhizogenes / Agrobacterium tumefaciens / Rhizobium leguminosarum / Sinorhizobium fredii / Sinorhizobium meliloti: 4-carboxymuconolactone -> ? (inducible enzyme) [Parke 1986]
Substrates and products in Agrobacterium rhizogenes / Agrobacterium tumefaciens / Rhizobium leguminosarum / Sinorhizobium fredii / Sinorhizobium meliloti: 4-carboxymuconolactone -> 5-oxo-4,5-dihydrofuran-2-acetate + CO2 [Parke 1986]

Protein in Bradyrhizobium japonicum / Bradyrhizobium sp.: studied in [Parke 1986]
Natural substrates and products in Bradyrhizobium japonicum / Bradyrhizobium sp.: 4-carboxymuconolactone -> ? (constitutive enzyme) [Parke 1986]
Substrates and products in Bradyrhizobium japonicum / Bradyrhizobium sp.: 4-carboxymuconolactone -> 5-oxo-4,5-dihydrofuran-2-acetate + CO2 [Parke 1986]

Protein in Rhodococcus opacus: studied in [Eulberg 1998]
Substrates and products in Rhodococcus opacus: 4-carboxymuconolactone -> 5-oxo-4,5-dihydrofuran-2-acetate + CO2 [Eulberg 1998]
Purification in Rhodococcus opacus: copurification of 3-oxoadipate enol-lactone-hydrolyzing activity, ec 3.1.1.24 and 4-carboxymuconolactone-decarboxylating activity, ec 4.1.1.44 [Eulberg 1998]

Protein in Rhodococcus opacus 1CP: studied in [Eulberg 1998]
Substrates and products in Rhodococcus opacus 1CP: 4-carboxymuconolactone -> 5-oxo-4,5-dihydrofuran-2-acetate + CO2 [Eulberg 1998]

Protein in Azotobacter vinelandii: studied in [Yeh 1981]
Substrates and products in Azotobacter vinelandii: 4-carboxymuconolactone -> 5-oxo-4,5-dihydrofuran-2-acetate + CO2 [Yeh 1981]

Protein in Rhodococcus sp. RHA1: studied in [Hara 2007]
Substrates and products in Rhodococcus sp. RHA1: gamma-carboxymuconolactone -> beta-ketoadipate enol-lactone + ? [Hara 2007]

Protein in Sulfitobacter pontiacus ChLG 10: studied in [Buchan 2004]
Natural substrates and products in Sulfitobacter pontiacus ChLG 10: 4-carboxymuconolactone -> 5-oxo-4,5-dihydrofuran 2-acetate + CO2 [Buchan 2004]

References:
[Ornston 1970] Ornston, L.N. Conversion of catechol and protocatechuate to beta-ketoadipate (Pseudomonas putida) (1970), Methods Enzymol., 17A, 529-549.
[Chari 1987] Chari, R.V.J.; Whitman, C.P.; Kozarich, J.W.; Ngai, K.L.; Ornston, L.N. Absolute stereochemical course of muconolactone DELTA-isomerase and of 4-carboxymuconolactone decarboxylase: A 1H NMR "Ricochet" analysis (1987), J. Am. Chem. Soc., 109, 5520-5521.
[Parke 1986] Parke, D.; Ornston, L.N. Enzymes of the beta-ketoadipate pathway are inducible in Rhizobium and Agrobacterium spp. and constitutive in Bradyrhizobium spp. (1986), J. Bacteriol., 165, 288-292.
[Doten 1987] Doten, R.C.; Ngai, K.L.; Mitchell, D.J.; Ornston, L.N. Cloning and genetic organization of the pca gene cluster from Acinetobacter calcoaceticus (1987), J. Bacteriol., 169, 3168-3174.
[Eulberg 1998] Eulberg, D.; Lakner, S.; Golovleva, L.A.; Schlömann, M. Characterization of a protocatechuate catabolic gene cluster from Rhodococcus opacus 1CP: evidence for a merged enzyme with 4-carboxymuconolactone-decarboxylating and 3-oxoadipate enol-lactone-hydrolyzing activity (1998), J. Bacteriol., 180, 1072-1081.
[Yeh 1981] Yeh, W.K.; Durham, D.R.; Fletcher, P.; Ornston, L.N. Evolutionary relationships among gamma-carboxymuconolactone decarboxylases (1981), J. Bacteriol., 146, 233-238.
[Yeh 1980] Yeh, W.K.; Fletcher, P.; Ornston, N. Homologies in the NH2-terminal amino acid sequences of gamma-carboxymuconolactone decarboxylases and muconolactone isomerases (1980), J. Biol. Chem., 255, 6347-6354.
[Parke 1973] Parke, D.; Meagher, R.B.; Ornston, L.N. Relationships among enzymes of the beta-ketoadipate pathway. 3. Properties of crystalline gamma-carboxymuconolactone decarboxylase from Pseudomonas putida (1973), Biochemistry, 12, 3537-3542.
[Hara 2007] Hara, H.; Eltis, L.D.; Davies, J.E.; Mohn, W.W. Transcriptomic analysis reveals a bifurcated terephthalate degradation pathway in Rhodococcus sp. strain RHA1 (2007), J. Bacteriol., 189, 1641-1647.
[Buchan 2004] Buchan, A.; Neidle, E.L.; Moran, M.A. Diverse organization of genes of the beta-ketoadipate pathway in members of the marine Roseobacter lineage (2004), Appl. Environ. Microbiol., 70, 1658-1668.
[Lee 2009] Lee, H.Y.; Yang, J.K. Crystallization and preliminary X-ray crystallographic analysis of gamma-carboxymucolactone decarboxylase from Sulfolobus solfataricus (2009), Acta Crystallogr. Sect. F, 65, 1197-1199.
[Yamanashi 2015] Yamanashi, T.; Kim, S.Y.; Hara, H.; Funa, N. In vitro reconstitution of the catabolic reactions catalyzed by PcaHG, PcaB, and PcaL the protocatechuate branch of the beta-ketoadipate pathway in Rhodococcus jostii RHA1 (2015), Biosci. Biotechnol. Biochem., 79, 830-835 .
[Cheng 2017] Cheng, W.; Huang, K.; Huang, P.; Lee, C.; Yeh, Y.; Ku, F.; Lin, R.; Cheng, M.; Chiu, C.; Tang, P. gamma-Carboxymuconolactone decarboxylase A novel cell cycle-related basal body protein in the early branching eukaryote Trichomonas vaginalis (2017), Parasit. Vectors, 10, 443 .